# The Toxic Hok/Gef Protein (Hok/Gef) Family (TC 1.E.53)

Transporter Classification Database family. Class 1: Channels/Pores; subclass 1.E: Holins. 15 transport systems.

1.E.53.1.1  Toxic protein, HokC or Gef of the Hok/Gef family. When injected into melanoma cells, gef caused the appearance of pore-like structures in the cell membrane (Boulaiz et al. 2003).
  Example: HokC or Gef of E. coli (P0ACG4) [Bacteria]
  Protein: hokC (P0ACG4) - Toxic protein HokC - Escherichia coli (strain K12) - 1 TMS - Cell inner membrane / Single-pass type II membrane protein
  PMIDs: 2693900, 1630901, 9278503, 16738553, 1943700, 10361310
  Pfam: PF01848

1.E.53.1.2  HokA toxic peptide
  Example: HokA of E. coli [Enterobacteria]
  Protein: hokA (P37305) - Protein HokA - Escherichia coli (strain K12) - 1 TMS - Membrane / Single-pass membrane protein

1.E.53.1.3  Pore-forming toxic peptide, HokB (Brielle et al. 2016). Involved in persistence, controlled by ppGpp (Harms et al. 2016). Causes collapse of the membrane potential leading to dormancy and persistance (Verstraeten et al. 2015). The pore-forming activity leads to leakage of intracellular ATP, which correlates with the induction of persistence. There is a link between persistence and pore activity, as the number of HokB-induced persister cells was strongly reduced using a channel blocker (Wilmaerts et al. 2018).
  Example: HokB of E. coli [Enterobacteria]
  Substrates: ion, ATP
  Protein: hokB (P77494) - Toxic protein HokB - Escherichia coli (strain K12) - 1 TMS - Membrane / Single-pass membrane protein

1.E.53.1.4  HokD of 70 aas
  Example: HokD of E. coli [Enterobacteria]
  Protein: L4XY02 - Protein hokD - Escherichia coli KTE125 - 1 TMS

1.E.53.1.5  HokE
  Example: HokE of Klebsiella oxytoca [Enterobacteria]
  Protein: I6WWT9 - HokE protein - Klebsiella oxytoca E718 - 1 TMS

1.E.53.1.6  HokG
  Example: HokG of Klebsiella oxytoca [Enterobacteria]
  Protein: H3LJ26 - Putative uncharacterized protein - Klebsiella oxytoca 10-5243 - 1 TMS

1.E.53.1.7  Small toxic membrane protein, Stm of 71 aas
  Example: Stm of Salmonella enterica [Enterobacteria]
  Protein: Q19NA9 - Stm - Escherichia coli O1:K1 / APEC - 1 TMS

1.E.53.1.8  Putative Hok protein of 69 aas
  Example: Putative Hok protein of Candidatus Regulla insecticola [Enterobacteria]
  Protein: G2H2C1 - Hok/gef family protein - Candidatus Regiella insecticola R5.15 - 1 TMS

1.E.53.1.9  Regulatory protein for HokC, MocC
  Example: MocC of E. coli [Enteric bacteria]
  Protein: K4WL31 - Regulatory peptide MokC - Escherichia coli O111:H11 str. CVM9553 - 1 TMS

1.E.53.1.10  PndA of 43 aas
  Example: PndA of E. coli [Enteric bacteria]
  Protein: E7J6N6 - Protein pndA - Escherichia coli OK1357

1.E.53.1.11  SrnB
  Example: SrnB of E. coli [Enteric bacteria]
  Protein: srnB (P13970) - Protein SrnB - Escherichia coli (strain K12) - 1 TMS - Membrane / Single-pass membrane protein

1.E.53.2.1  Hok/Gef family protein of 164 aas
  Example: Hok protein of E. coli [Enterobacteria]
  Protein: E9U5S4 - Hok/gef family protein - Escherichia coli MS 57-2

1.E.53.2.2  Uncharacterized protein of 128 aas and 1 - 4 TMSs.
  Example: UP of Bordetella pertussis
  Protein: CPL17418.1 - Uncharacterised protein - Bordetella pertussis

1.E.53.2.3  Tar ligand binding domain-containing protein, partial. of 72 aas and 1 TM
  Example: Tar ligand binding protein of Salmonella enterica
  Protein: WP_227471793.1 - Tar ligand binding domain-containing protein, partial - Salmonella enterica - 1 TMS

1.E.53.3.1  Uncharacterized protein of 143 aas and 1 central TMS.
  Example: UP of Massilia aquatica
  Protein: WP_167077535.1 - hypothetical protein - Massilia aquatica - 1 TMS